One subsystem of Published model iRS1563, a genome-scale metabolic model of Zea mays: 4 reactions and 4 genes.
The model file names no subsystems; reactions are grouped by the subsystem or pathway that their identifiers have in BiGG, VMH, KEGG or MetaCyc, so a group may be only a fragment of its pathway.

reaction | equation | compartment | EC | gene rule | PMID
dethiobiotin:sulfur sulfurtransferase | S-Adenosyl-L-methionine + Sulfur + Dethiobiotin → L-Methionine + H+ + Biotin + 5'-Deoxyadenosine | cytoplasm | - | LOC100384368 [GRMZM2G050984] | -
6-Carboxyhyxanoate:CoA ligase (AMP-forming) | ATP + CoA + 6-Carboxyhexanoate → Diphosphate + AMP + H+ + 6-Carboxyhexanoyl-CoA | cytoplasm | - | LOC100279290 [GRMZM2G177077] | -
6-Carboxyhexanoyl-CoA:L-alanine C-carboxyhexanoyltransferase (decarboxylating) | L-Alanine + H+ + 6-Carboxyhexanoyl-CoA → CoA + CO2 + 8-Amino-7-oxononanoate | cytoplasm | - | LOC100282845 [GRMZM2G162529] | -
R04869 | 3 H2O + Holo-[carboxylase] → Peptide + N6-D-Biotinyl-L-lysine | cytoplasm | - | LOC100192785 [GRMZM2G001904] | -

Genes: LOC100384368, LOC100279290, LOC100282845, LOC100192785

Subsystem: Biotin metabolism